E2F8 (E2F transcription factor 8)
Signalling relations curated in SPIKE. Organism: Homo sapiens.

- Upstream: E2F7 activates (+) E2F8 by transcription regulation. CDTYPE:UNKNOWN_TRANSITION
CELLDESIGNER_TYPE: TRANSCRIPTIONGenerated from Curie catalysis cre1170 and reaction (re1170) [Calzone 2008, PMID 18319725] [Zalmas 2008, PMID 18202719]
- Downstream: E2F8 inhibits (-) CCNE1 by transcription regulation. Generated from Curie catalysis cre1167 and reaction () [Calzone 2008, PMID 18319725]
- Downstream: E2F8 inhibits (-) E2F1 by transcription regulation. Generated from Curie catalysis cre1169 and reaction () [Calzone 2008, PMID 18319725]
- Downstream: E2F8 inhibits (-) CCNB1 by transcription regulation. Generated from Curie catalysis cre1166 and reaction () [Calzone 2008, PMID 18319725]
- Downstream: E2F8 inhibits (-) CCNA2 by transcription regulation. Generated from Curie catalysis cre1165 and reaction () [Calzone 2008, PMID 18319725]
- Interacts with: E2F7 (IP) [PMID 18202719]